# CDKN2AIP
Type: protein
Organism: Homo sapiens
Identifier: Q9NXV6
Protein name: CDKN2A-interacting protein

Curated causal relations that act on it:
MDM2 (E3 ubiquitin-protein ligase Mdm2) down-regulates CDKN2AIP by ubiquitination.
  Evidence (PMID 18292944; Homo sapiens): Carf interacts with hdm2 and is ubiquitinated and negatively regulated by hdm2 by proteasome-dependent degradation.